Glioma-Associated Oncogene Family Zinc Finger 1 Expression and Metastasis in Patients With Head and Neck Squamous Cell Carcinoma Treated With Radiation Therapy (RTOG 9003).
Glioma-Associated Oncogene Family Zinc Finger 1 Expression and Metastasis in Patients With Head and Neck Squamous Cell Carcinoma Treated With Radiation Therapy (RTOG 9003). Christine H. Chung, et al. J Clin Oncol. 2011 Apr 1;29(10):1326-1334. PMC3084000, Fig A1

Schematic diagram of hedgehog (Hh) -GLI signaling pathway based on published reviews.,, HHIP, hedgehog interacting protein; PTCH1, patched 1; SMO, smoothened; DISP1, dispatched homolog 1; FBXW1/β-TRCP, beta-transducin repeat containing; GLI1, glioma-associated oncogene family zinc finger 1; KIF, Costal-2 homologs; STK36, serine/threonine kinase 36; SUFU, suppressor of fused homolog; FOXM1, forkhead box M1; CCND2, cyclin D2.

Possible Homo sapiens genes, matched automatically to the figure's text: HHIP, PTCH1, DISP1, SMO, PTCH2, DISP2, BTRCP1, GLI1, GLI3, GLI2, STK36, SUFU, CCND2, FOXM1
